Regulon: LacR regulon
Organism: Streptococcus pyogenes M1 GAS
Source: RegPrecise 3
Regulator type: Transcription factor
Regulation mode: repressor
Size: 7 genes in 3 operons
Method: comparative genomics reconstruction; positions are relative to the first gene's start codon
Biological process: Lactose utilization; Galactose utilization
Effector: D-galactose-6-phosphate
Regulator family: DeoR
Regulator locus tag: SPy1924, SPy1712
Regulog: LacR - Streptococcaceae

Regulated operons:
Operon lacR
  Site: ATGTTTGTT-(1)-TTGTTTTGT at -99 (score -2)
  lacR (SPy1712): Lactose utilization transcriptional regulator LacR, DeoR family
Operon lacR
  Site: TTGTTAATT-(1)-TTGTTTTTT at -113 (score -1.4)
  lacR (SPy1924): Lactose utilization transcriptional regulator LacR, DeoR family
Operon gatA-gatB-gatC-lacA-gatB
  Sites: AACAAAATA-(1)-ACAAAACAA at -166 (score 7.2); ACAAAACAA-(1)-AACAAACAT at -156 (score 8.2)
  gatA (SPy1711): Galactose-specific PTS, EIIA component (EC 2.7.1.69)
  gatB (SPy1710): Galactose-specific PTS, EIIB component (EC 2.7.1.69)
  gatC (SPy1709): Galactose-specific PTS, EIIC component (EC 2.7.1.69)
  lacA (SPy1708): Galactose-6-phosphate isomerase, LacA subunit (EC 5.3.1.26)
  gatB (SPy1707): Galactose-specific PTS, EIIB component (EC 2.7.1.69)
